Pattern of gibberellin biosynthesis and signaling pathways
Regulatory Mechanism of Exogenous ABA on Gibberellin Signaling and Antioxidant Responses in Rhododendron chrysanthum Pall. Under UV-B Stress. Wang Yu, et al. Int J Mol Sci. 2024 Dec;25(24). PMC11728028, F4

Diagram of the pattern of gibberellin biosynthesis and signaling pathways. (A) Diagram of the pattern of gibberellin biosynthesis pathway; (B) Diagram of the pattern of gibberellin signaling pathway. The expression of relevant DEGs in the graph is indicated by color. Redder colors indicate higher relative expression, and greener colors indicate lower expression. Solid arrows represent direct connections, and dashed arrows represent indirect connections. The standard deviation is indicated by error bars, whereas the mean of three biological replicates (n = 3) is represented by bar heights. Significant differences (p < 0.05) are indicated by different lowercase letters
